Relations of Homo sapiens IDH2 in Comparative Toxicogenomics Database, through Pathway Commons
Pathway Commons computed the links between genes from records about chemicals. Many just mean that two genes share a chemical or a treatment in the cited papers.

IDH2 has its expression controlled by ESR1 [PMID 14699072, 19059307]; FGF2 [PMID 37664457]; PPARA [PMID 19710929]; SIRT3 [PMID 26422756].
IDH2 has its state changed by AQP7 [PMID 11972053, 32406909]; AQP9 [PMID 11972053, 19341753, 32406909]; AS3MT [PMID 28537708, 32406909]; CTSL [PMID 23968587, 32406909]; GSTO1 [PMID 16930657, 32406909]; PNP [PMID 12928150, 19248796, 32406909]; SLCO1B1 [PMID 16479312, 32406909].
IDH2 is affected by 2,3,7,8-tetrachlorodibenzodioxine [PMID 20106945, 21632981]; 3-methylcholanthrene [PMID 20348232]; 4,4'-sulfonyldiphenol [PMID 31121516, 34186270]; Arsenic [PMID 25304211]; Arsenic Trioxide [PMID 25419056]; Bisphenol B [PMID 34186270]; Cuprizon [PMID 34122009]; N(alpha)-methyl-L-tryptophan [PMID 31054353]; Resveratrol [PMID 25522270]; acrylamide [PMID 32763439]; aflatoxin B1 [PMID 19770486, 27153756]; all-trans-retinoic acid [PMID 33167477]; arsenite(3-) [PMID 32406909]; benzo[a]pyrene diol epoxide I [PMID 19150397]; bilirubin IXalpha [PMID 20196124]; bisphenol A [PMID 21786754, 25181051, 30903817, 34186270, 37567409]; bisphenol F [PMID 34186270]; butan-1-ol [PMID 29432896]; cisplatin [PMID 27392435, 27594783]; clozapine [PMID 34122009]; cobalt dichloride [PMID 19320972, 19376846]; copper(II) sulfate [PMID 19549813]; cyclosporin A [PMID 20106945, 25562108, 27989131]; doxorubicin [PMID 29803840]; ethanol [PMID 29432896].
IDH2 is affected by fluoride salt [PMID 34780879]; folic acid [PMID 28639913]; hydrogen peroxide [PMID 23178681, 26422756, 30104959]; hydrogen sulfide [PMID 26422756]; ivermectin [PMID 32959892]; methylisothiazolinone [PMID 31629900]; nickel dichloride [PMID 17018869]; ozone [PMID 35430440]; paclitaxel [PMID 15000894]; paracetamol [PMID 25704631]; perfluorononanoic acid [PMID 32588087]; phenobarbital [PMID 19159669]; pirinixic acid [PMID 19710929]; potassium chromate [PMID 22714537]; raloxifene hydrochloride [PMID 14699072, 16079270, 19059307]; silicon dioxide [PMID 25895662]; sodium arsenite [PMID 25879800, 34032870]; sunitinib [PMID 31533062]; tamoxifen [PMID 14699072, 19059307]; temozolomide [PMID 31758290]; tert-butyl hydroperoxide [PMID 25522270]; tunicamycin [PMID 20196124, 29453283]; valproic acid [PMID 19101580, 24383497, 29154799, 29501571]; zoledronic acid [PMID 24714768, 28871336].
IDH2 is in a complex with AHR; G3BP1.